5,8-dihydroxypsoralen (cpd28800) in ModelSEED biochemistry

formula C11H6O5, charge 0, mass 218.165

Formed in:
- 8-hydroxyfuranocoumarin <=> 5,8-dihydroxypsoralen (rxn28478)
- Bergaptol <=> 5,8-dihydroxypsoralen (rxn28481)
Consumed in:
- 5,8-dihydroxypsoralen <=> 5-Hydroxyxanthotoxin + Demethylated-methyl-acceptors (rxn28479)
- 5,8-dihydroxypsoralen <=> Demethylated-methyl-acceptors + 8-hydroxybergapten (rxn28482)